PLXNB2 (plexin B2)
Signalling relations curated in SPIKE. Organism: Homo sapiens.

Interacts with: IKBKE (IP) [PMID 17353931]; SEMA4A [PMID 17318185]; PTN (IP) [PMID 16169070, 16713569]; MST1R (IP) [PMID 15184888]